phenylsaligenin cyclic phosphate
organism not stated, Comparative Toxicogenomics Database, MeSH C046357

Interactions in context:
- [phenylsaligenin cyclic phosphate co-treated with malaoxon] results in decreased activity of ACHE protein (PMID 9515941)
- [phenylsaligenin cyclic phosphate co-treated with Paraoxon] results in decreased activity of ACHE protein (PMID 9515941)
